A drug group

## Class
* Cardiovascular agent
* DG01456  Adrenergic receptor agonist
* DG01455  beta-Adrenergic receptor agonist
* DG01452  beta2-Adrenergic receptor agonist

Name of this drug group: Terbutaline
KEGG drug group DG01046

## Members
* D08570  Terbutaline (INN)
* D00688  Terbutaline sulfate (JP18/USP)  <JP/US>

## Comment
* ATC code: R03AC03 R03CC03
